SgaR regulon
Psychromonas ingrahamii 37, RegPrecise 3

Biological process: Ascorbate utilization
Effector: Ascorbate-6-phosphate
Regulator family: LacI
Regulator locus tag: Ping_2058
Regulog: SgaR - Psychromonadaceae/Aeromonadales
Regulator type: Transcription factor
Regulation mode: repressor
Size: 4 genes in 2 operons
Method: comparative genomics reconstruction; positions are relative to the first gene's start codon

Regulated operons:
Operon sgaR
  Sites: ATTTGATAGCGCTATCTGAT at -200 (score 6.1); ATCTGATAGCGCTATCAAAT at -187 (score 6.4)
  sgaR (Ping_2058): Ascorbate utilization transcriptional regulator SgaR, LacI family
Operon sgaA-sgaB-sgaT
  Sites: ATTTGATAGCGCTATCAGAT at -118 (score 6.4); ATCAGATAGCGCTATCAAAT at -105 (score 6.1)
  sgaA (Ping_2057): Ascorbate-specific PTS system, EIIA component (EC 2.7.1.-)
  sgaB (Ping_2056): Ascorbate-specific PTS system, EIIB component (EC 2.7.1.69)
  sgaT (Ping_2055): Ascorbate-specific PTS system, EIIC component
